Pathway figure: Metabolome and RNA-seq Analysis of Responses to Nitrogen Deprivation and Resupply in Tea Plant (Camellia sinensis) Roots
Paper: Metabolome and RNA-seq Analysis of Responses to Nitrogen Deprivation and Resupply in Tea Plant (Camellia sinensis) Roots. Wenluan Xu, et al. Front Plant Sci. 2022;13:932720. PMC9459018, F4
Text mining of the figure suggests these Homo sapiens genes: MAL, POR, ASL

Caption: The expression of key genes in the amino acids’ metabolic pathway in C. sinensis roots during N deprivation and resupply. I: histidine family (pink frame); II: aromatic AAs family (purple frame); III: serine family (medium-sea-green frame); IV: alanine family (blue frame); V: aspartate family (yellow frame); VI: glutamate family (light-green frame). Relative expression levels are shown by a color gradient from low (blue) to high (red). IGPD, imidazoleglycerol-phosphate dehydratase; HDH, histidinol dehydrogenase; G6PDH, glucose-6-phosphate dehydrogenase; HK, hexokinase; PFK, phosphohexokinase; G3PDH, glyceraldehyde-3-phosphate dehydrogenase; PGAM, phosphoglycerate mutase; ENO, enolase; PK, pyruvate kinase; PDH, pyruvate dehydrogenase; CS, citrate synthase; SDH, shikimate dehydrogenase; CS, chorismate synthase; TSA, tryptophan synthase; CM, chorismate mutase; ADT, arogenate dehydratase; TyrA, arogenate dehydrogenase; PSPH, phosphoserine phosphatase; PHGDH, phosphoglycerate dehydrogenase; SOA, serine O-acetyltransferase; ALS, acetolactate synthase; DHAD, dihydroxy-acid dehydratase; KARI, ketol-acid reductoisomerase; IPMS, 3-isopropylmalate/(R)-2-methylmalate dehydratase small subunit; IMD, isopropylmalate dehydrogenase; BCAT, branched-chain-amino-acid transaminase; AlaT, alanine transaminase; AspAT, aspartate aminotransferase; ASN, asparagine synthase; DAPAT, diaminopimelate aminotransferase; DAPDC, diaminopimelate decarboxylase; THS, threonine synthase; HSDH, homoserine dehydrogenase; THAL, threonine dehydratase; CGS, cystathionine gamma-synthase; MetE, 5-methyltetrahydropteroyltriglutamate-homocysteine methyltransferase; GDH, glutamate dehydrogenase; GK, glutamate 5-kinase; POX, proline oxidase; AGPR, N-acetyl-gamma-glutamyl-phosphate reductase; ACAOT, acetylornithine aminotransferase; GNAT, glutamate N-acetyltransferase; OCT, ornithine carbamoyltransferase; ASS, argininosuccinate synthase; ASL, argininosuccinate lyase; ARG, arginase.
